Organism: Homo sapiens

Ligands in cell-cell communication lists:
1. INHBA+INHBB: listed by CellChatDB (via LIANA), CellChatDB v2, CellPhoneDB (via LIANA), CellPhoneDB v5, ICELLNET (via LIANA), ICELLNET v2, LIANA consensus, OmniPath ligrecextra; ACTIVIN signalling; secreted signaling; Signaling by Inhibin/Activin; ligand-receptor; Cytokine: TGF; PMID 2457849, 22991378, 22710174, 8622651, 8721982
2. INHBB (Inhibin beta B chain): listed by CellChatDB (via LIANA), CellChatDB v2, CellPhoneDB (via LIANA), ICELLNET (via LIANA), ICELLNET v2, OmniPath ligrecextra; ACTIVIN signalling; secreted signaling; KEGG: hsa04354; Cytokine: TGF; PMID 8622651, 8721982
3. GDF1 (Embryonic growth/differentiation factor 1): listed by Cellinker (via LIANA), ICELLNET (via LIANA), ICELLNET v2, LIANA consensus; Cytokine: TGF; PMID 22710174, 27481709
4. GDF3 (Growth/differentiation factor 3): listed by Cellinker (via LIANA), ICELLNET (via LIANA), ICELLNET v2, LIANA consensus; Cytokine: TGF; PMID 22710174, 27481709
5. INHBC (Inhibin beta C chain): listed by CellChatDB (via LIANA), CellChatDB v2, LIANA consensus, OmniPath ligrecextra; ACTIVIN signalling; secreted signaling; KEGG: hsa04358
6. INHBE (Inhibin beta E chain): listed by CellChatDB (via LIANA), CellChatDB v2, LIANA consensus, OmniPath ligrecextra; ACTIVIN signalling; secreted signaling; KEGG: hsa04362
7. NODAL (Nodal homolog): listed by Cellinker (via LIANA), ICELLNET (via LIANA), ICELLNET v2, LIANA consensus; Cytokine: TGF; PMID 17878607
8. INHA (Inhibin alpha chain): listed by CellPhoneDB v5, OmniPath ligrecextra; Signaling by Inhibin/Activin; ligand-receptor; PMID 22710174, 22991378
9. BAMBI (BMP and activin membrane-bound inhibitor homolog): listed by OmniPath ligrecextra; inhibition
10. INHA+INHBA: listed by OmniPath ligrecextra
11. INHA+INHBB: listed by OmniPath ligrecextra
12. INHBA (Inhibin beta A chain): listed by CellPhoneDB (via LIANA)
13. INHBA+INHA: listed by CellPhoneDB v5; Signaling by Inhibin/Activin; ligand-receptor; PMID 22710174, 22991378
14. INHBB+INHA: listed by CellPhoneDB v5; Signaling by Inhibin/Activin; ligand-receptor; PMID 22710174, 22991378

Receptor: ACVR1C+ACVR2A